An enzyme

## Reaction
* 1-O-sinapoyl-beta-D-glucose + cyanidin 3-O-beta-D-glucoside = sinapate + cyanidin 3,5-di-O-beta-D-glucoside

## Reactions in KEGG
* Pelargonidin 3-O-glucoside + 1-O-Sinapoyl-beta-D-glucose <=> Pelargonin + Sinapate (R10298)
* Delphinidin 3-O-glucoside + 1-O-Sinapoyl-beta-D-glucose <=> Delphinidin 3,5-diglucoside + Sinapate (R10299)
* 1-O-Sinapoyl-beta-D-glucose + Cyanidin 3-O-glucoside <=> Sinapate + Cyanidin 3,5-O-diglucoside (R10261)

## Substrates
* 1-O-sinapoyl-beta-D-glucose; cyanidin 3-O-beta-D-glucoside

## Products
* sinapate; cyanidin 3,5-di-O-beta-D-glucoside

## Pathways
* Anthocyanin biosynthesis (map00942)
* Biosynthesis of secondary metabolites (map01110)

The enzyme described above: cyanidin 3-O-glucoside 5-O-glucosyltransferase (acyl-glucose)
EC 2.4.1.299
Class: Transferases > Glycosyltransferases > Hexosyltransferases
Systematic name: 1-O-sinapoyl-beta-D-glucose:cyanidin-3-O-beta-D-glucoside 5-O-beta-D-glucosyltransferase
Also called: AA5GT

## Comment
* Isolated from the plant Dianthus caryophyllus (carnation). Also acts on other anthocyanidins and with other acyl-glucose donors. cf. EC 2.4.1.298, anthocyanidin 3-O-glucoside 5-O-glucosyltransferase.

## Orthologs
* cyanidin 3-O-glucoside 5-O-glucosyltransferase (acyl-glucose) (AA5GT, K17194)

## History
* EC 2.4.1.299 created 2013

## References
* Matsuba Y et al. A novel glucosylation reaction on anthocyanins catalyzed by acyl-glucose-dependent glucosyltransferase in the petals of carnation and delphinium. Plant Cell 22:3374-89 (2010) PMID:20971893
* Nishizaki Y et al. Structure of the acyl-glucose-dependent anthocyanin 5-O-glucosyltransferase gene  in carnations and its disruption by transposable elements in some varieties. Mol Genet Genomics 286:383-94 (2011) PMID:22048706
